# resD to resE operon

Organism: Bacillus subtilis 168
Source: SubtiWiki

Genes in order:
1. resD (BSU_23120): two-component response regulator (OmpR family)
2. resE (BSU_23110): two-component sensor kinase

Repressed by: ccpA
Activated by: phoP, resD
Sigma factor: sigA
